sulfate activation for sulfonation

Organism: Mus musculus
Source: MouseCyc (gene list; steps from MetaCyc)

Reactions in order:
1. H+ + sulfate + ATP => adenosine 5'-phosphosulfate + diphosphate (EC 2.7.7.4; SULFATE-ADENYLYLTRANS-RXN)
2. adenosine 5'-phosphosulfate + ATP => H+ + 3'-phosphoadenylyl-sulfate + ADP (EC 2.7.1.25; ADENYLYLSULFKIN-RXN)

Genes (2): Papss1, Papss2

Identifier: PWY-5340
Synonyms: sulfation pathway
Pathway class: Metabolite Activation; Sulfur Compound Metabolism
Part of: assimilatory sulfate reduction I
Expected taxonomic range: Eukaryota; Bacteria
References: PMID 6107250, 13851709, 18458837, 5484472, 8117661, 8180221, 15047699, 13575436, 2821345, 9668121

Summary (from the reference record of this pathway):
General Background

The sulfonation of biological compounds (sulfoconjugation) is a fundamental metabolic process, in which a sulfate group is added to an oxygen moiety to form a sulfate ester bond. The sulfonation of biomolecules occurs widely and results in a dramatic change in the physicochemical property of the sulfonated compounds [Huxtable86]. Sulfonated macromolecules such as a glycosaminoglycan, heparin or a glucosinolate are involved in many important processes, such as cell adhesion, hemostasis, the viscoelastic properties of connective tissue, and plant defense mechanisms. The sulfonation of tyrosine residues has been established as a post-translational modification for many secretory and membrane proteins (see protein-tyrosine sulfotransferase 1) and sulfated versions of lipids such as sphingolipids and galactoglycerolipids are found in the brain, peripheral nerves, and reproductive tissues of mammals. In addition, sulfoconjugation is important in the biotransformation of many low molecular weight compounds such as neurotransmitters and hormones, including catecholamines, iodothyronines, and steroids, and in the production of plant secondary metabolites, such as glucosinolates. Another role for sulfonation is the detoxification and removal of drugs and xenobiotics compounds [PMID 9668121].

About This Pathway

In the course of sulfonation, inorganic sulfate must be activated prior to being transferred to an acceptor molecule [PMID 13851709]. In many organisms, including plants and mammals, 3'-phosphoadenylyl-sulfate (PAPS) is used as the universal sulfonate donor for all sulfotransferase reactions [PMID 13575436, 6107250].

The activation of inorganic sulfate to form PAPS is achieved by the concerted action of two enzymes. The first step is catalyzed by EC 2.7.7.4, sulfate adenylyltransferase (also known as ATP-sulfurylase) and involves the reaction of inorganic sulfate with ATP to form adenosine 5'-phosphosulfate (APS) and inorganic pyrophosphate (PPi). This enzyme has an unfavorable equilibrium (Keq ~ 10^-7 M) in the direction of APS formation, and it has been postulated that the reaction is driven by the hydrolysis of PPi by a ubiquitous inorganic pyrophosphatase [PMID 2821345]. In Escherichia coli K-12 it was found that the enzymes couples the formation of APS to hydrolysis of GTP [PMID 8117661].

The second step is catalyzed by EC 2.7.1.25, adenylyl-sulfate kinase, and involves the reaction of APS with ATP to form PAPS and ADP.

It should be mentioned that in plants most of the APS is used for biosynthesis of L-cysteine and L-methionine via the further reduction of APS to sulfide (see sulfate reduction II (assimilatory)). In mammals, however, all of the APS is converted to PAPS and used for sulfonation.

In bacteria, fungi, yeast and plants the two enzymes are found as separate polypeptide chains. In mammals the enzymes are physically linked on a single bifunctional protein [PMID 8180221].

For an extensive list of sulfonation reactions using 3'-phosphoadenylyl-sulfate, please look at that compound's page.
